Reaction: UDP (MNXM1102128) + D-glucosyllipopolysaccharide (MNXM8495) = UDP-alpha-D-glucose (MNXM1364019) + Lipopolysaccharides (MNXM738754)
Not balanced or not checked.

The same reaction in each source database:
- ModelSEED: Lipopolysaccharides + UDP-GLUCOSE = UDP + D-Glucosyllipopolysaccharide

Names: uridine diphosphoglucose-lipopolysaccharide glucosyltransferase; 2.4.1.58-RXN.c; UDP-glucose:lipopolysaccharide glucosyltransferase; UDP-glucose:lipopolysaccharide glucosyltransferase I; lipopolysaccharide glucosyltransferase; lipopolysaccharide glucosyltransferase I; uridine diphosphate glucose:lipopolysaccharide glucosyltransferase I
EC numbers: 2.4.1.58 (lipopolysaccharide glucosyltransferase I)
Source identifiers: ModelSEED rxn17609
MetaNetX MNXR174145
